Level of organisation: Molecular
Component: process aryl hydrocarbon receptor activity (GO:0004874), object aryl hydrocarbon receptor (PR:000003858), action increased
Component: process aryl hydrocarbon receptor binding (GO:0017162), object aryl hydrocarbon receptor (PR:000003858), action increased
Downstream events: Increase, Early Life Stage Mortality; dimerization, AHR/ARNT; Inhibition, Mitochondrial fatty acid beta-oxidation; Up Regulation, CD36; Decreased, PCK1 expression (control point for glycolysis/gluconeogenesis pathway); Up Regulation, LDLR (low density lipoprotein receptor); Decrease, Very low-density lipoprotein export capacity; Up Regulation, CYP1A1; Up Regulation, SCD-1; Induction, CYP1A2/CYP1A5; Increase, Inflammation; Apoptosis; Increased, Motility; Increased, Migration (Endothelial Cells); Increased, Invasion; Decrease, sox9 expression; Facial cartilage structures are reduced in size and morphologically distorted; Altered, Cardiovascular development/function; Induction, Upregulation of glucuronyltransferase activity; Increase, Liver steatosis; Increase, Progesterone resistance; Over-expression of PD-L1 in cancer cells
Taxa (evidence): zebra danio (high), Gallus gallus (high), Pagrus major (high), Acipenser transmontanus (high), Acipenser fulvescens (high), rainbow trout (high), Salmo salar (high), Xenopus laevis (high), Ambystoma mexicanum (high), Phasianus colchicus (high), Coturnix japonica (high), mouse (high), rat (high), human (high), Microgadus tomcod (high), Homo sapiens
Life stages: Embryo (high), Development (high), All life stages (high)
Sex: Unspecific (high)

Name: Activation, AhR
Key event 18, AOP-Wiki

Part of:
- Aryl hydrocarbon receptor activation leading to early life stage mortality, via increased COX-2 (AOP 21, as molecular initiating event)
- AhR activation leading to hepatic steatosis (AOP 57, as molecular initiating event)
- Aryl hydrocarbon receptor activation leading to uroporphyria (AOP 131, as molecular initiating event)
- Aryl hydrocarbon receptor activation leading to early life stage mortality, via reduced VEGF (AOP 150, as molecular initiating event)
- AhR activation leading to preeclampsia (AOP 151, as molecular initiating event)
- Embryonic Activation of the AHR leading to Reproductive failure, via epigenetic down-regulation of GnRHR (AOP 310, as molecular initiating event)
- Aryl hydrocarbon receptor activation leading to lung fibrosis through TGF-β dependent fibrosis toxicity pathway (AOP 414, as molecular initiating event)
- Aryl hydrocarbon receptor activation leading to lung fibrosis through IL-6 toxicity pathway (AOP 415, as molecular initiating event)
- Aryl hydrocarbon receptor activation leading to lung cancer through IL-6 toxicity pathway (AOP 416, as molecular initiating event)
- Aryl hydrocarbon receptor activation leading to lung cancer through AHR-ARNT toxicity pathway (AOP 417, as molecular initiating event)
- Aryl hydrocarbon receptor activation leading to impaired lung function through AHR-ARNT toxicity pathway (AOP 418, as key event)
- Aryl hydrocarbon receptor activation leading to impaired lung function through P53 toxicity pathway (AOP 419, as key event)
- Aryl hydrocarbon receptor activation leading to lung cancer through sustained NRF2 toxicity pathway (AOP 420, as molecular initiating event)
- Activation of the AhR leading to metastatic breast cancer (AOP 439, as molecular initiating event)
- Aryl hydrocarbon receptor activation leading to early life stage mortality via sox9 repression induced impeded craniofacial development (AOP 455, as molecular initiating event)
- Aryl hydrocarbon receptor activation leading to early life stage mortality via sox9 repression induced cardiovascular toxicity (AOP 456, as molecular initiating event)
- AhR activation in the liver leading to Subsequent Adverse Neurodevelopmental Outcomes in Mammals (AOP 458, as molecular initiating event)
- AhR activation in the thyroid leading to Subsequent Adverse Neurodevelopmental Outcomes in Mammals (AOP 459, as molecular initiating event)
- AhR activation leading to liver fibrosis (AOP 494, as molecular initiating event)
- Aryl hydrocarbon Receptor (AHR) activation causes Premature Ovarian Insufficiency via Bax mediated apoptosis (AOP 563, as molecular initiating event)
- AhR activation leading to endometriosis (AOP 577, as molecular initiating event)
- AhR activation leading to cancer progression via immunosuppression (AOP 578, as molecular initiating event)

How it works:
The AHR Receptor
The aryl hydrocarbon receptor (AHR) is a ligand-activated transcription factor that belongs to the basic helix-loop-helix Per-ARNT-Sim (bHLH-PAS) superfamily and consists of three domains: the DNA-binding domain (DBD), ligand binding domain (LBD) and transactivation domain (TAD)[1]. Other members of this superfamily include the AHR nuclear translocator (ARNT), which acts as a dimerization partner of the AHR [2][3]; Per, a circadian transcription factor; and Sim, the “single-minded” protein involved in neuronal development [4][5]. This group of proteins shares a highly conserved PAS domain and is involved in the detection of and adaptation to environmental change[4].
Investigations of invertebrates possessing early homologs of the AhR suggest that the AhR evolutionarily functioned in regulation of the cell cycle, cellular proliferation and differentiation, and cell-to-cell communications (Hahn et al 2002). However, critical functions in angiogenesis, regulation of the immune system, neuronal processes, metabolism, development of the heart and other organ systems, and detoxification have emerged sometime in early vertebrate evolution (Duncan et al., 1998; Emmons et al., 1999; Lahvis and Bradfield, 1998).
The molecular Initiating Event
Figure 1: The molecular mechanism of activation of gene expression by AHR.
The molecular mechanism for AHR-mediated activation of gene expression is presented in Figure 1. In its unliganded form, the AHR is part of a cytosolic complex containing heat shock protein 90 (HSP90), the HSP90 co-chaperone p23 and AHR-interacting protein (AIP)[6]. Upon ligand binding, the AHR migrates to the nucleus where it dissociates from the cytosolic complex and forms a heterodimer with ARNT[7]. The AHR-ARNT complex then binds to a xenobiotic response element (XRE) found in the promoter of an AHR-regulated gene and recruits co-regulators such as CREB binding protein/p300, steroid receptor co-activator (SRC) 1, SRC-2, SRC-3 and nuclear receptor interacting protein 1, leading to induction or repression of gene expression[6]. Expression levels of several genes, including phase I (e.g. cytochrome P450 (CYP) 1A, CYP1B, CYP2A) and phase II enzymes (e.g. uridine diphosphate glucuronosyl transferase (UDP-GT), glutathione S-transferases (GSTs)), as well as genes involved in cell proliferation (transforming growth factor-beta, interleukin-1 beta), cell cycle regulation (p27, jun-B) and apoptosis (Bax), are regulated through this mechanism [6][8][7][9].
AHR Isoforms
- Over time the AhR has undergone gene duplication and diversification in vertebrates, which has resulted in multiple clades of AhR, namely AhR1, AhR2, and AhR3 (Hahn 2002).
- Fishes and birds express AhR1s and AhR2s, while mammals express a single AhR that is homologous to the AhR1 (Hahn 2002; Hahn et al 2006).
- The AhR3 is poorly understood and known only from some cartilaginous fishes (Hahn 2002).
- Little is known about diversity of AhRs in reptiles and amphibians (Hahn et al 2002).
- In some taxa, subsequent genome duplication events have further led to multiple isoforms of AhRs in some species, with up to four isoforms of the AhR (α, β, δ, γ) having been identified in Atlantic salmon (Salmo salar) (Hansson et al 2004).
- Although homologs of the AhR have been identified in some invertebrates, compared to vertebrates these AhRs have differences in binding of ligands in the species investigated to date (Hahn 2002; Hahn et al 1994).
Roles of isoforms in birds:
Two AHR isoforms (AHR1 and AHR2) have been identified in the black-footed albatross (Phoebastria nigripes), great cormorant (Phalacrocorax carbo) and domestic chicken (Gallus gallus domesticus)[10]. AHR1 mRNA levels were similar in the kidney, heart, lung, spleen, brain, gonad and intestine from the great cormorant but were lower in muscle and pancreas. AHR2 expression was mainly observed in the liver, but was also detected in gonad, brain and intestine. AHR1 levels represented a greater proportion (80%) of total AHR levels than AHR2 in the cormorant liver[10], and while both AHR isoforms bound to TCDD, AHR2 was less effective at inducing TCDD-dependent transactivation compared to AHR1 in black-footed albatross, great cormorant and domestic chicken[11][10].
- AhR1 and AhR2 both bind and are activated by TCDD in vitro (Yasui et al 2007).
- AhR1 has greater binding affinity and sensitivity to activation by TCDD relative to AhR2 (Yasui et al 2007).
- AhR1 is believed to mediate toxicities of DLCs, while AhR2 has no known role in toxicities (Farmahin et al 2012; Farmahin et al 2013; Manning et al 2012).
Roles of isoforms in fishes:
- AhR1 and AhR2 both bind and are activated by TCDD in vitro (Bak et al 2013; Doering et al 2014; 2015; Karchner et al 1999; 2005).
- AhR1 has greater sensitivity to activation by TCDD than AhR2 in red seabream (Pagrus major), white sturgeon (Acipenser transmontanus), and lake sturgeon (Acipenser fulvescens) (Bak et al 2013; Doering et al 2014; 2015)
- AhR2 has greater binding affinity or activation by TCDD than AhR1 in zebrafish (Danio rerio) and mummichog (Fundulus heteroclitus) (Karchner et al 1999; 2005).
- AhR2 is believed to mediate toxicities in fishes, while AhR1 has no known role in toxicities. Specifically, knockdown of AhR2 protects against toxicities of dioxin-like compounds (DLCs) and polycyclic aromatic hydrocarbons (PAHs) in zebrafish (Danio rerio) and mummichog (Fundulus heteroclitus), while knockdown of AhR1 offers no protection (Clark et al 2010; Prasch et al 2003; Van Tiem & Di Giulio 2011).
Roles of isoforms in amphibians and reptiles:
- Less is known about AhRs of amphibians or reptiles.
- AhR1 is believed to mediate toxicities in amphibians (Hahn 2002; Lavine et al 2005; Oka et al 2016; Shoots et al 2015). However, all AhRs of amphibians that have been investigated have very low affinity for TCDD (Hahn 2002; Lavine et al 2005; Oka et al 2016; Shoots et al 2015).
- Both AhR1s and AhR2 of American alligator (Alligator mississippiensis) are activated by agonists with comparable sensitivities (Oka et al 2016). AhRs of no other reptiles have been investigated.
Role in mammals
AhR expression is essentially ubiquitous in mammals consistent with a broad-spectrum homeostatic role, however expression levels varying widely across tissues with the liver, thymus, lung, kidney, spleen, and placenta exhibiting greatest expression (Harper PA). Additionally, AhR expression is developmentally regulated, and more recent evidence indicates a role for the AhR in developmental process affecting hematopoiesis, immune system biology, neural differentiation, and liver architecture (Wright E J) . AHR is involved in regulating the rate of apoptosis of oocytes in germ cell nests during embryonic life and in regulating survival of oocytes in the fetal and neonatal ovary. Specifically, studies have shown that ovaries obtained from AHRKO mice on ED13.5 and cultured for 72 h in the absence of hormonal support with the aim of inducing apoptosis, contained higher numbers of non-apoptotic germ cells compared to wild-type (WT) ovaries cultured in the same conditions (Hernández-Ochoa)

How it is measured or detected:
Methods that have been previously reviewed and approved by a recognized authority should be included in the Overview section above. All other methods, including those well established in the published literature, should be described here. Consider the following criteria when describing each method: 1. Is the assay fit for purpose? 2. Is the assay directly or indirectly (i.e. a surrogate) related to a key event relevant to the final adverse effect in question? 3. Is the assay repeatable? 4. Is the assay reproducible?
Transactivation Reporter Gene Assays (recommended approach)
Transient transfection transactivation
Transient transfection transactivation is the most common method for evaluating nuclear receptor activation[12]. Full-length AHR cDNAs are cloned into an expression vector along with a reporter gene construct (chimeric luciferase, P-lactamase or CAT reporter vectors containing the appropriate response elements for the gene of interest). There are a number of commercially available cell lines that can serve as recipients for these vectors (CV-1, HuH7, FLC-7, LS174T, LS180 MCF-7, HEC1, LLC-PK1, HEK293, HepG2, and Caco-2 cells)[12]. The greatest advantage of using transfected cells, rather than primary cell cultures, is the assurance that the nuclear receptor of interest is responsible for the observed induction. This would not be possible in a primary cell culture due to the co-regulation of different receptors for the same target genes. This model makes it easy to compare the responsiveness of the AHR across multiple species under the same conditions simply by switching out the AHR clone. One disadvantage to the transient transfection assay is the inherent variability associated with transfection efficiency, leading to a movement towards the use of stable cell lines containing the nuclear receptor and reporter gene linked to the appropriate response elements[12].
Luciferase reporter gene (LRG) assay
The described luciferase reporter gene (LRG) assays have been used to investigate activation of AhRs of:
- Humans (Homo sapiens) (Abnet et al 1999)
- Species of birds, namely chicken (Gallus gallus), ring-necked pheasant (Phasianus colchicus), Japanese quail (Coturnix japonica), and common tern (Sterna hirundo) (Farmahin et al 2012; Manning et al 2013), Mutant AhR1s with ligand binding domains resembling those of at least 86 avian species have also been investigated (Farmahin et al 2013). AhR2s of birds have only been investigated in black-footed albatross (Phoebastria nigripes) and common cormorant (Phalacrocorax carbo) (Yasio et al 2007).
- American alligator (Alligator mississippiensis) is the only reptile for which AhR activation has been investigated (Oka et al 2016), AhR1A, AhR1B, and AhR2 of American alligator were assayed (Oka et al 2016).
- AhR1 of two amphibians have been investigated, namely African clawed frog (Xenopus laevis) and salamander (Ambystoma mexicanum) (Lavine et al 2005; Shoots et al 2015; Ohi et al 2003),
- AhR1s and AhR2s of several species of fish have been investigated, namely Atlantic salmon (Salmo salar), Atlantic tomcod (Microgadus tomcod), white sturgeon (Acipenser transmontanus), rainbow trout (Onchorhynchys mykiss), red seabream (Pagrus major), lake sturgeon (Acipenser fulvescens), and zebrafish (Danio rerio) (Andreasen et al 2002; Abnet et al 1999; Bak et al 2013; Doering et al 2014; 2015; Evans et al 2005; Hansson & Hahn 2008; Karchner et al 1999; Tanguay et al 1999; Wirgin et al 2011).
For demonstrative purposes, a luciferase reporter gene assay used to measure AHR1-mediated transactivation for avian species is described here. However, comparable assays are utilized for investigating AHR1s and AHR2s of all taxa. A monkey kidney cell line (Cos-7) that has low endogenous AHR1 expression was transfected with the appropriate avian AHR1 clone, cormorant ARNT1, a CYP1A5 firefly luciferase reporter construct and a Renilla luciferase vector to control for transfection efficiency. After seeding, the cells were exposed to DLC and luciferase activity was measured using a luminometer. Luminescence, which is proportional to the extent of AHR activation, is expressed as the ratio of firefly luciferase units to Renilla luciferase units [13]. This particular assay was modified from its original version to increase throughput efficiency; (a) cells were seeded in 96-well plates rather than Petri dishes or 48- well plates, (b) DLCs were added directly to the wells without changing the cell culture medium, and (c) the same 96-well plates were used to measure luminescence without lysing the cells and transferring to another plate. Similar reporter gene assays have been used to measure AHR1 activation in domestic and wild species of birds, including the chicken, ring-necked pheasant (Phasianus colchicus), Japanese quail (Coturnix japonica), great cormorant, black-footed albatross and peregrine falcon (Falco peregrinus).[14][13][15][11][16][17]
Transactivation in stable cell lines
Stable cell lines have been developed and purified to the extent that each cell contains both the nuclear receptor and appropriate reporter vector, eliminating the variability associated with transfection [12]. A stable human cell line containing a luciferase reporter driven by multiple dioxin response elements has been developed that is useful in identifying AhR agonists and antagonists[18]. An added benefit of this model is the potential to multiplex 3 assays in a single well: receptor activation, cell viability and enzyme activity[12]. Such assays are used extensively in drug discovery due to their high throughput efficiency, and may serve just as useful for risk assessment purposes.
Ligand-Binding Assays
Ligand binding assays measure the ability of a test compound to compete with a labeled, high-affinity reference ligand for the LBD of a nuclear receptor. It is important to note that ligand binding does not necessitate receptor activation and therefore cannot distinguish between agonists and antagonists; however, binding affinities of AHR ligands are highly correlated with chemical potencies[19] and can explain differences in species sensitivities to DLCs[20][21][22]; they are therefore worth mentioning. Binding affinity and efficacy have been used to develop structure-activity relationships for AHR disruption[20][23] that are potentially useful in risk-assessment. There has been tremendous progress in the development of ligand-binding assays for nuclear receptors that use homogenous assay formats (no wash steps) allowing for the detection of low-affinity ligands, many of which do not require a radiolabel and are amenable to high throughput screening[24][12]. This author however was unable to find specific examples of such assays in the context of AHR binding and therefore some classic radioligand assays are described instead.
Hydroxyapatite (HAP) binding assay
The HAP binding assay makes use of an in vitro transcription/translation method to synthesize the AHR protein, which is then incubated with radiolabeled TDCPP and a HAP pellet. The occupied protein adsorbs to the HAP and the radioactivity is measured to determine saturation binding. An additional ligand can also be included in the mixture in order to determine its binding affinity relative to TCDD (competitive binding)[25][22]. This assay is simple, repeatable and reproducible; however, it is insensitive to weak ligand-receptor interactions[22][21][26].
Whole cell filtration binding assay
Dold and Greenlee[27] developed a method to detect specific binding of TCDD to whole mammalian cells in culture and was later modified by Farmahin et al.[21] for avian species. The cultured cells are incubated with radiolabeled TCDD with or without the presence of a competing ligand and filtered. The occupied protein adsorbs onto the filter and the radioactivity is measured to determine saturation binging and/or competitive binding. This assay is able to detect weak ligand-receptor interactions that are below the detection limit of the HAP assay[21].
Protein-DNA Interaction Assays
The active AHR complexed with ARNT can be measured using protein-DNA interaction assays. Two methods are described in detail by Perez-Romero and Imperiale[28]. Chromatin immunoprecipitation measures the interaction of proteins with specific genomic regions in vivo. It involves the treatment of cells with formaldehyde to crosslink neighboring protein-protein and protein-DNA molecules. Nuclear fractions are isolated, the genomic DNA is sheared, and nuclear lysates are used in immunoprecipitations with an antibody against the protein of interest. After reversal of the crosslinking, the associated DNA fragments are sequenced. Enrichment of specific DNA sequences represents regions on the genome that the protein of interest is associated with in vivo. Electrophoretic mobility shift assay (EMSA) provides a rapid method to study DNA-binding protein interactions in vitro. This relies on the fact that complexes of protein and DNA migrate through a nondenaturing polyacrylamide gel more slowly than free DNA fragments. The protein-DNA complex components are then identified with appropriate antibodies. The EMSA assay was found to be consistent with the LRG assay in chicken hepatoma cells dosed with dioxin-like compounds[29].
In silico Approaches
In silico homology modeling of the ligand binding domain of the AHR in combination with molecular docking simulations can provide valuable insight into the transactivation-potential of a diverse array of AHR ligands. Such models have been developed for multiple AHR isoforms and ligands (high/low affinity, endogenous and synthetic, agonists and antagonists), and can accurately predict ligand potency based on their structure and physicochemical properties (Bonati et al 2017; Hirano et al 2015; Sovadinova et al 2006).

Taxonomic applicability:
The AHR structure has been shown to contribute to differences in species sensitivity to DLCs in several animal models. In 1976, a 10-fold difference was reported between two strains of mice (non-responsive DBA/2 mouse, and responsive C57BL/6 14 mouse) in CYP1A induction, lethality and teratogenicity following TCDD exposure[3]. This difference in dioxin sensitivity was later attributed to a single nucleotide polymorphism at position 375 (the equivalent position of amino acid residue 380 in chicken) in the AHR LBD[30][19][31]. Several other studies reported the importance of this amino acid in birds and mammals[32][30][22][33][34][35][31][36]. It has also been shown that the amino acid at position 319 (equivalent to 324 in chicken) plays an important role in ligand-binding affinity to the AHR and transactivation ability of the AHR, due to its involvement in LBD cavity volume and its steric effect[35]. Mutation at position 319 in the mouse eliminated AHR DNA binding[35].
The first study that attempted to elucidate the role of avian AHR1 domains and key amino acids within avian AHR1 in avian differential sensitivity was performed by Karchner et al.[22]. Using chimeric AHR1 constructs combining three AHR1 domains (DBD, LBD and TAD) from the chicken (highly sensitive to DLC toxicity) and common tern (resistant to DLC toxicity), Karchner and colleagues[22], showed that amino acid differences within the LBD were responsible for differences in TCDD sensitivity between the chicken and common tern. More specifically, the amino acid residues found at positions 324 and 380 in the AHR1 LBD were associated with differences in TCDD binding affinity and transactivation between the chicken (Ile324_Ser380) and common tern (Val324_Ala380) receptors[22]. Since the Karchner et al. (2006) study was conducted, the predicted AHR1 LBD amino acid sequences were been obtained for over 85 species of birds and 6 amino acid residues differed among species[14][37] . However, only the amino acids at positions 324 and 380 in the AHR1 LBD were associated with differences in DLC toxicity in ovo and AHR1-mediated gene expression in vitro[14][37][16]. These results indicate that avian species can be divided into one of three AHR1 types based on the amino acids found at positions 324 and 380 of the AHR1 LBD: type 1 (Ile324_Ser380), type 2 (Ile324_Ala380) and type 3 (Val324_Ala380)[14][37][16].
- Little is known about differences in binding affinity of AhRs and how this relates to sensitivity in non-avian taxa.
- Low binding affinity for DLCs of AhR1s of African clawed frog (Xenopus laevis) and axolotl (Ambystoma mexicanum) has been suggested as a mechanism for tolerance of these amphibians to DLCs (Lavine et al 2005; Shoots et al 2015).
- Among reptiles, only AhRs of American alligator (Alligator mississippiensis) have been investigated and little is known about the sensitivity of American alligator or other reptiles to DLCs (Oka et al 2016).
- Among fishes, great differences in sensitivity to DLCs are known both for AhRs and for embryos among species that have been tested (Doering et al 2013; 2014).
- Differences in binding affinity of the AhR2 have been demonstrated to explain differences in sensitivity to DLCs between sensitive and tolerant populations of Atlantic Tomcod (Microgadus tomcod) (Wirgin et al 2011).
- This was attributed to the rapid evolution of populations in highly contaminated areas of the Hudson River, resulting in a 6-base pair deletion in the AHR sequence (outside the LBD) and reduced ligand binding affinity, due to reduces AHR protein stability.
- Information is not yet available regarding whether differences in binding affinity of AhRs of fishes are predictive of differences in sensitivity of embryos, juveniles, or adults (Doering et al 2013).
The AhR is a very conserved and ancient protein (95) and the AhR is present in human and mice (96–98). The AhR is present in human physiology and pathology. The AhR is highly expressed at several important physiological barriers such as the placenta, lung, gastrointestinal system, and liver in human (Wakx, Marinelli, Watanabe). In these tissues, the AhR is involved in both detoxication processes involving xenobiotic metabolizing enzymes such as cytochromes P450, and in immune functions translating chemical signals into immune defence pathways (Marinelli, Stobbe). Moreover, it has a regulatory role in human dendritic cells and myelination (Kado, Shackleford). The lung constitutes another barrier exposed to components of air pollution such as particles and hydrocarbons (air pollution, cigarette smoke). The AhR detects such hydrocarbons and protects the pulmonary cells from their deleterious effects through metabolization. The regulatory effect on blood cells of the AhR, balancing different related cell types, can be extended to the megakaryocytes and their precursors; indeed, StemRegenin 1 (SR1), an antagonist of the AhR increases the human population of CD34+CD41low cells, a fraction of very efficient precursors of proplatelets (Bock). The occurrence of a nystagmus has been subsequently diagnosed in humans bearing a AhR mutation (Borovok).
In human cancer, the AhR has either a pro or con tumor effect depending on the tissue, the ligand, and the duration of the activation (Zudaire, Chang, Litzenburg, Gramatzki, Lin, Wang). In human breast cancer, the AhR is thoughts to be responsible of its progression (Goode, Kanno, Optiz, Novikov, Hall, Subramaniam, Barhoover). In human mammary benign cells, Brooks et al. noted that a high level of AhR was associated with a modified cell cycle (with a 50% increase in population doubling time in cells expressing the AhR by more than 3-fold) and EMT including increased cell migration. Narasimnhan et al. found that suppression of the AhR pathway had a pro-tumorigenic effect in vitro (EMT, tumor migration) in triple negative breast cancer.
Many endogenous and exogenous ligands are present for the AhR in human (Optiz, Adachi, Schroeder, Rothhammer). Indoles, such as indole-3-carbinol or one of its secondary metabolites, 3-3'- Diindolylmethane, are degradation products found in cruciferous vegetables and characterized as AhR ligands (Ema, Kall, Miller) they are also inducers of the human and rat CYP1A1 (Optiz). FICZ is the most potent AhR ligand known to date: it has a stronger affinity than TCDD for the human AhR (TCDD Kd=0.48 nM/FICZ Kd=0.07 nM) (Coumoul).

References:
- ↑ 1.0 1.1 Okey, A. B. (2007). An aryl hydrocarbon receptor odyssey to the shores of toxicology: the Deichmann Lecture, International Congress of Toxicology-XI. Toxicol.Sci. 98, 5-38.
- ↑ Hoffman, E. C., Reyes, H., Chu, F. F., Sander, F., Conley, L. H., Brooks, B. A., and Hankinson, O. (1991). Cloning of a factor required for activity of the Ah (dioxin) receptor. Science 252, 954-958.
- ↑ 3.0 3.1 Poland, A., Glover, E., and Kende, A. S. (1976). Stereospecific, high affinity binding of 2,3,7,8-tetrachlorodibenzo-p-dioxin by hepatic cytosol. Evidence that the binding species is receptor for induction of aryl hydrocarbon hydroxylase. J.Biol.Chem. 251, 4936-4946.
- ↑ 4.0 4.1 Gu, Y. Z., Hogenesch, J. B., and Bradfield, C. A. (2000). The PAS superfamily: sensors of environmental and developmental signals. Annu.Rev.Pharmacol.Toxicol. 40, 519-561.
- ↑ Kewley, R. J., Whitelaw, M. L., and Chapman-Smith, A. (2004). The mammalian basic helix-loop-helix/PAS family of transcriptional regulators. Int.J.Biochem.Cell Biol. 36, 189-204.
- ↑ 6.0 6.1 6.2 6.3 Fujii-Kuriyama, Y., and Kawajiri, K. (2010). Molecular mechanisms of the physiological functions of the aryl hydrocarbon (dioxin) receptor, a multifunctional regulator that senses and responds to environmental stimuli. Proc.Jpn.Acad.Ser.B Phys.Biol.Sci. 86, 40-53.
- ↑ 7.0 7.1 Mimura, J., and Fujii-Kuriyama, Y. (2003). Functional role of AhR in the expression of toxic effects by TCDD. Biochimica et Biophysica Acta - General Subjects 1619, 263-268.
- ↑ Giesy, J. P., Kannan, K., Blankenship, A. L., Jones, P. D., and Newsted, J. L. (2006). Toxicology of PCBs and related compounds. In Endocrine Disruption Biological Bases for Health Effects in Wildlife and Humans (D. O. Norris, and J. A. Carr, Eds.), pp. 245-331. Oxford University Press, New York.
- ↑ 9.0 9.1 9.2 Safe, S. (1994). Polychlorinated biphenyls (PCBs): Environmental impact, biochemical and toxic responses, and implications for risk assessment. Critical Reviews in Toxicology 24, 87-149.
- ↑ 10.0 10.1 10.2 Yasui, T., Kim, E. Y., Iwata, H., Franks, D. G., Karchner, S. I., Hahn, M. E., and Tanabe, S. (2007). Functional characterization and evolutionary history of two aryl hydrocarbon receptor isoforms (AhR1 and AhR2) from avian species. Toxicol.Sci. 99, 101-117.
- ↑ 11.0 11.1 Lee, J. S., Kim, E. Y., and Iwata, H. (2009). Dioxin activation of CYP1A5 promoter/enhancer regions from two avian species, common cormorant (Phalacrocorax carbo) and chicken (Gallus gallus): association with aryl hydrocarbon receptor 1 and 2 isoforms. Toxicol.Appl.Pharmacol. 234, 1-13.
- ↑ 12.0 12.1 12.2 12.3 12.4 12.5 Raucy, J. L., and Lasker, J. M. (2010). Current in vitro high throughput screening approaches to assess nuclear receptor activation. Curr. Drug Metab 11 (9), 806-814.
- ↑ 13.0 13.1 13.2 Farmahin, R., Wu, D., Crump, D., Hervé, J. C., Jones, S. P., Hahn, M. E., Karchner, S. I., Giesy, J. P., Bursian, S. J., Zwiernik, M. J., and Kennedy, S. W. (2012). Sequence and in vitro function of chicken, ring-necked pheasant, and Japanese quail AHR1 predict in vivo sensitivity to dioxins. Environ.Sci.Technol. 46, 2967-2975.
- ↑ 14.0 14.1 14.2 14.3 Farmahin, R., Manning, G. E., Crump, D., Wu, D., Mundy, L. J., Jones, S. P., Hahn, M. E., Karchner, S. I., Giesy, J. P., Bursian, S. J., Zwiernik, M. J., Fredricks, T. B., and Kennedy, S. W. (2013b). Amino acid sequence of the ligand binding domain of the aryl hydrocarbon receptor 1 (AHR1) predicts sensitivity of wild birds to effects of dioxin-like compounds. Toxicol.Sci. 131, 139-152.
- ↑ Fujisawa, N., Ikenaka, Y., Kim, E. Y., Lee, J. S., Iwata, H., and Ishizuka, M. (2012). Molecular evidence predicts aryl hydrocarbon receptor ligand insensitivity in the peregrine falcon (Falco peregrines). European Journal of Wildlife Research 58, 167-175.
- ↑ 16.0 16.1 16.2 Manning, G. E., Farmahin, R., Crump, D., Jones, S. P., Klein, J., Konstantinov, A., Potter, D., and Kennedy, S. W. (2012). A luciferase reporter gene assay and aryl hydrocarbon receptor 1 genotype predict the embryolethality of polychlorinated biphenyls in avian species. Toxicol.Appl.Pharmacol. 263, 390-399.
- ↑ Mol, T. L., Kim, E. Y., Ishibashi, H., and Iwata, H. (2012). In vitro transactivation potencies of black-footed albatross (Phoebastria nigripes) AHR1 and AHR2 by dioxins to predict CYP1A expression in the wild population. Environ.Sci.Technol. 46, 525-533.
- ↑ Yueh, M. F., Kawahara, M., and Raucy, J. (2005). Cell-based high-throughput bioassays to assess induction and inhibition of CYP1A enzymes. Toxicol. In Vitro 19 (2), 275-287.
- ↑ 19.0 19.1 Poland, A., and Knutson, J. C. (1982). 2,3,7,8-tetrachlorodibenzo-p-dioxin and related halogenated aromatic hydrocarbons: examination of the mechanism of toxicity. Annu. Rev. Pharmacol. Toxicol. 22, 517-554.
- ↑ 20.0 20.1 Hestermann, E. V., Stegeman, J. J., and Hahn, M. E. (2000). Relative contributions of affinity and intrinsic efficacy to aryl hydrocarbon receptor ligand potency. Toxicol. Appl. Pharmacol 168 (2), 160-172.
- ↑ 21.0 21.1 21.2 21.3 21.4 Farmahin, R., Jones, S. P., Crump, D., Hahn, M. E., Giesy, J. P., Zwiernik, M. J., Bursian, S. J., and Kennedy, S. W. (2014). Species-specific relative AHR1 binding affinities of 2,3,4,7,8-pentachlorodibenzofuran explain avian species differences in its relative potency. Comp Biochem. Physiol C. Toxicol. Pharmacol. 161C, 21-25.
- ↑ 22.0 22.1 22.2 22.3 22.4 22.5 22.6 Karchner, S. I., Franks, D. G., Kennedy, S. W., and Hahn, M. E. (2006). The molecular basis for differential dioxin sensitivity in birds: Role of the aryl hydrocarbon receptor. Proc. Natl. Acad. Sci. U. S. A 103 (16), 6252-6257.
- ↑ Lee, S., Shin, W. H., Hong, S., Kang, H., Jung, D., Yim, U. H., Shim, W. J., Khim, J. S., Seok, C., Giesy, J. P., and Choi, K. (2015). Measured and predicted affinities of binding and relative potencies to activate the AhR of PAHs and their alkylated analogues. Chemosphere 139, 23-29.
- ↑ Jones, S. A., Parks, D. J., and Kliewer, S. A. (2003). Cell-free ligand binding assays for nuclear receptors. Methods Enzymol. 364, 53-71.
- ↑ Gasiewicz, T. A., and Neal, R. A. (1982). The examination and quantitation of tissue cytosolic receptors for 2,3,7,8-tetrachlorodibenzo-p-dioxin using hydroxylapatite. Anal. Biochem. 124 (1), 1-11.
- ↑ Nakai, J. S., and Bunce, N. J. (1995). Characterization of the Ah receptor from human placental tissue. J Biochem. Toxicol. 10 (3), 151-159.
- ↑ Dold, K. M., and Greenlee, W. F. (1990). Filtration assay for quantitation of 2,3,7,8-tetrachlorodibenzo-p-dioxin (TCDD) specific binding to whole cells in culture. Anal. Biochem. 184 (1), 67-73.
- ↑ Perez-Romero, P., and Imperiale, M. J. (2007). Assaying protein-DNA interactions in vivo and in vitro using chromatin immunoprecipitation and electrophoretic mobility shift assays. Methods Mol. Med. 131, 123-139.
- ↑ Heid, S. E., Walker, M. K., and Swanson, H. I. (2001). Correlation of cardiotoxicity mediated by halogenated aromatic hydrocarbons to aryl hydrocarbon receptor activation. Toxicol. Sci 61 (1), 187-196.
- ↑ 30.0 30.1 Ema, M., Ohe, N., Suzuki, M., Mimura, J., Sogawa, K., Ikawa, S., and Fujii-Kuriyama, Y. (1994). Dioxin binding activities of polymorphic forms of mouse and human arylhydrocarbon receptors. J.Biol.Chem. 269, 27337-27343.
- ↑ 31.0 31.1 Poland, A., Palen, D., and Glover, E. (1994). Analysis of the four alleles of the murine aryl hydrocarbon receptor. Mol.Pharmacol. 46, 915-921.
- ↑ Backlund, M., and Ingelman-Sundberg, M. (2004). Different structural requirements of the ligand binding domain of the aryl hydrocarbon receptor for high- and low-affinity ligand binding and receptor activation. Mol.Pharmacol. 65, 416-425.
- ↑ Murray, I. A., Reen, R. K., Leathery, N., Ramadoss, P., Bonati, L., Gonzalez, F. J., Peters, J. M., and Perdew, G. H. (2005). Evidence that ligand binding is a key determinant of Ah receptor-mediated transcriptional activity. Arch.Biochem.Biophys. 442, 59-71.
- ↑ Pandini, A., Denison, M. S., Song, Y., Soshilov, A. A., and Bonati, L. (2007). Structural and functional characterization of the aryl hydrocarbon receptor ligand binding domain by homology modeling and mutational analysis. Biochemistry 46, 696-708.
- ↑ 35.0 35.1 35.2 Pandini, A., Soshilov, A. A., Song, Y., Zhao, J., Bonati, L., and Denison, M. S. (2009). Detection of the TCDD binding-fingerprint within the Ah receptor ligand binding domain by structurally driven mutagenesis and functional analysis. Biochemistry 48, 5972-5983.
- ↑ Ramadoss, P., and Perdew, G. H. (2004). Use of 2-azido-3-[125I]iodo-7,8-dibromodibenzo-p-dioxin as a probe to determine the relative ligand affinity of human versus mouse aryl hydrocarbon receptor in cultured cells. Mol.Pharmacol. 66, 129-136.
- ↑ 37.0 37.1 37.2 Head, J. A., Hahn, M. E., and Kennedy, S. W. (2008). Key amino acids in the aryl hydrocarbon receptor predict dioxin sensitivity in avian species. Environ.Sci.Technol. 42, 7535-7541.
- ↑ 38.0 38.1 Denison, M. S., Soshilov, A. A., He, G., DeGroot, D. E., and Zhao, B. (2011). Exactly the same but different: promiscuity and diversity in the molecular mechanisms of action of the aryl hydrocarbon (dioxin) receptor. Toxicol.Sci. 124, 1-22.
- ↑ van den Berg, M., Birnbaum, L. S., Bosveld, A. T., Brunström, B., Cook, P., Feeley, M., Giesy, J. P., Hanberg, A., Hasegawa, R., Kennedy, S. W., Kubiak, T. J., Larsen, J. C., Van Leeuwen, F. X. R., Liem, A. K. D., Nolt, C., Peterson, R. E., Poellinger, L., Safe, S., Schrenk, D., Tillitt, D. E., Tysklind, M., Younes, M., Wærn, F., and Zacharewski, T. R. (1998). Toxic equivalency factors (TEFs) for PCBs, PCDDs, PCDFs for humans and wildlife. Environ.Health Perspect. 106, 775-792.
- ↑ Cohen-Barnhouse, A. M., Zwiernik, M. J., Link, J. E., Fitzgerald, S. D., Kennedy, S. W., Hervé, J. C., Giesy, J. P., Wiseman, S. B., Yang, Y., Jones, P. D., Wan, Y., Collins, B., Newsted, J. L., Kay, D. P., and Bursian, S. J. (2011b). Sensitivity of Japanese quail (Coturnix japonica), Common pheasant (Phasianus colchicus), and White Leghorn chicken (Gallus gallus domesticus) embryos to in ovo exposure to TCDD, PeCDF, and TCDF. Toxicol.Sci. 119, 93-103.
- ↑ Farmahin, R., Crump, D., Jones, S. P., Mundy, L. J., and Kennedy, S. W. (2013a). Cytochrome P4501A induction in primary cultures of embryonic European starling hepatocytes exposed to TCDD, PeCDF and TCDF. Ecotoxicology 22(4), 731-739.
- ↑ Hervé, J. C., Crump, D., Jones, S. P., Mundy, L. J., Giesy, J. P., Zwiernik, M. J., Bursian, S. J., Jones, P. D., Wiseman, S. B., Wan, Y., and Kennedy, S. W. (2010a). Cytochrome P4501A induction by 2,3,7,8-tetrachlorodibenzo-p-dioxin and two chlorinated dibenzofurans in primary hepatocyte cultures of three avian species. Toxicol. Sci. 113(2), 380-391.
- ↑ Hervé, J. C., Crump, D. L., McLaren, K. K., Giesy, J. P., Zwiernik, M. J., Bursian, S. J., and Kennedy, S. W. (2010b). 2,3,4,7,8-pentachlorodibenzofuran is a more potent cytochrome P4501A inducer than 2,3,7,8-tetrachlorodibenzo-p-dioxin in herring gull hepatocyte cultures. Environ. Toxicol. Chem. 29(9), 2088-2095.
- ↑ Poland, A., and Glover, E. (1973). Studies on the mechanism of toxicity of the chlorinated dibenzo-p-dioxins. Environ.Health Perspect. 5, 245-251.
- ↑ 45.0 45.1 McFarland, V. A., and Clarke, J. U. (1989). Environmental occurrence, abundance, and potential toxicity of polychlorinated biphenyl congeners: Considerations for a congener-specific analysis. Environ.Health Perspect. 81, 225-239.
- ↑ 46.0 46.1 Omiecinski, C. J., Vanden Heuvel, J. P., Perdew, G. H., and Peters, J. M. (2011). Xenobiotic metabolism, disposition, and regulation by receptors: from biochemical phenomenon to predictors of major toxicities. Toxicol.Sci. 120 Suppl 1, S49-S75.
- ↑ Swedenborg, E., and Pongratz, I. (2010). AhR and ARNT modulate ER signaling. Toxicology 268, 132-138.
- ↑ Diani-Moore, S., Ma, Y., Labitzke, E., Tao, H., David, W. J., Anderson, J., Chen, Q., Gross, S. S., and Rifkind, A. B. (2011). Discovery and biological characterization of 1-(1H-indol-3-yl)-9H-pyrido[3,4-b]indole as an aryl hydrocarbon receptor activator generated by photoactivation of tryptophan by sunlight. Chem. Biol. Interact. 193(2), 119-128.
- ↑ Wincent, E., Bengtsson, J., Mohammadi, B. A., Alsberg, T., Luecke, S., Rannug, U., and Rannug, A. (2012). Inhibition of cytochrome P4501-dependent clearance of the endogenous agonist FICZ as a mechanism for activation of the aryl hydrocarbon receptor. Proc. Natl. Acad. Sci. U. S. A 109(12), 4479-4484.
- ↑ Baba, T., Mimura, J., Nakamura, N., Harada, N., Yamamoto, M., Morohashi, K., and Fujii-Kuriyama, Y. (2005). Intrinsic function of the aryl hydrocarbon (dioxin) receptor as a key factor in female reproduction. Mol.Cell Biol. 25, 10040-10051.
- ↑ Fernandez-Salguero, P. M., Pineau, T., Hilbert, D. M., McPhail, T., Lee, S. S., Kimura, S., Nebert, D. W., Rudikoff, S., Ward, J. M., and Gonzalez, F. J. (1995). Immune system impairment and hepatic fibrosis in mice lacking the dioxin-binding Ah receptor. Science 268, 722-726.
- ↑ Ichihara, S., Yamada, Y., Ichihara, G., Nakajima, T., Li, P., Kondo, T., Gonzalez, F. J., and Murohara, T. (2007). A role for the aryl hydrocarbon receptor in regulation of ischemia-induced angiogenesis. Arterioscler.Thromb.Vasc.Biol. 27, 1297-1304.
- ↑ Lahvis, G. P., Lindell, S. L., Thomas, R. S., McCuskey, R. S., Murphy, C., Glover, E., Bentz, M., Southard, J., and Bradfield, C. A. (2000). Portosystemic shunting and persistent fetal vascular structures in aryl hydrocarbon receptor-deficient mice. Proc.Natl.Acad.Sci U.S.A 97, 10442-10447.
- ↑ Mimura, J., Yamashita, K., Nakamura, K., Morita, M., Takagi, T. N., Nakao, K., Ema, M., Sogawa, K., Yasuda, M., Katsuki, M., and Fujii-Kuriyama, Y. (1997). Loss of teratogenic response to 2,3,7,8-tetrachlorodibenzo-p-dioxin (TCDD) in mice lacking the Ah (dioxin) receptor. Genes Cells 2, 645-654.
- ↑ Schmidt, J. V., Su, G. H., Reddy, J. K., Simon, M. C., and Bradfield, C. A. (1996). Characterization of a murine Ahr null allele: involvement of the Ah receptor in hepatic growth and development. Proc.Natl.Acad.Sci U.S.A 93, 6731-6736.
- ↑ Thackaberry, E. A., Gabaldon, D. M., Walker, M. K., and Smith, S. M. (2002). Aryl hydrocarbon receptor null mice develop cardiac hypertrophy and increased hypoxia-inducible factor-1alpha in the absence of cardiac hypoxia. Cardiovasc.Toxicol. 2, 263-274.
- ↑ Zhang, N., Agbor, L. N., Scott, J. A., Zalobowski, T., Elased, K. M., Trujillo, A., Duke, M. S., Wolf, V., Walsh, M. T., Born, J. L., Felton, L. A., Wang, J., Wang, W., Kanagy, N. L., and Walker, M. K. (2010). An activated renin-angiotensin system maintains normal blood pressure in aryl hydrocarbon receptor heterozygous mice but not in null mice. Biochem.Pharmacol. 80, 197-2040.
Abnet, C.C.; Tanguay, R.L.; Heideman, W.; Peterson, R.E. 1999. Transactivation activity of human, zebrafish, and rainbow trout aryl hydrocarbon receptors expressed in COS-7 cells: Greater insight into species differences in toxic potency of polychlorinated dibenzo-p-dioxin, dibenzofuran, and biphenyl congeners. Toxicol. Appl. Pharmacol. 159, 41-51.
Andreasen, E.A.; Tanguay, R.L.; Peterson, R.E.; Heideman, W. 2002. Identification of a critical amino acid in the aryl hydrocarbon receptor. J. Biol. Chem. 277 (15), 13210-13218.
Bak, S.M.; Lida, M.; Hirano, M.; Iwata, H.; Kim, E.Y. 2013. Potencies of red seabream AHR1- and AHR2-mediated transactivation by dioxins: implications of both AHRs in dioxin toxicity. Environ. Sci. Technol. 47 (6), 2877-2885.
Clark, B.W.; Matson, C.W.; Jung, D.; Di Giulio, R.T. 2010. AHR2 mediates cardiac teratogenesis of polycyclic aromatic hydrocarbons and PCB-126 in Atlantic killifish (Fundulus heteroclitus). Aquat. Toxicol. 99, 232-240.
Doering, J.A.; Farmahin, R.; Wiseman, S.; Beitel, S.C.; Kennedy, S.W.; Giesy, J.P.; Hecker, M. 2015. Differences in activation of aryl hydrocarbon receptors of white sturgeon relative to lake sturgeon are predicted by identities of key amino acids in the ligand binding domain. Enviro. Sci. Technol. 49, 4681-4689.
Doering, J.A.; Farmahin, R.; Wiseman, S.; Kennedy, S.; Giesy J.P.; Hecker, M. 2014. Functionality of aryl hydrocarbon receptors (AhR1 and AhR2) of white sturgeon (Acipenser transmontanus) and implications for the risk assessment of dioxin-like compounds. Enviro. Sci. Technol. 48, 8219-8226.
Doering, J.A.; Giesy, J.P.; Wiseman, S.; Hecker, M. Predicting the sensitivity of fishes to dioxin-like compounds: possible role of the aryl hydrocarbon receptor (AhR) ligand binding domain. Environ. Sci. Pollut. Res. Int. 2013, 20(3), 1219-1224.
Doering, J.A.; Wiseman, S; Beitel, S.C.; Giesy, J.P.; Hecker, M. 2014. Identification and expression of aryl hydrocarbon receptors (AhR1 and AhR2) provide insight in an evolutionary context regarding sensitivity of white sturgeon (Acipenser transmontanus) to dioxin-like compounds. Aquat. Toxicol. 150, 27-35.
Duncan, D.M.; Burgess, E.A.; Duncan, I. 1998. Control of distal antennal identity and tarsal development in Drosophila by spineless-aristapedia, a homolog of the mammalian dioxin receptor. Genes Dev. 12, 1290-1303.
Eisner, B.K.; Doering, J.A.; Beitel, S.C.; Wiseman, S.; Raine, J.C.; Hecker, M. 2016. Cross-species comparison of relative potencies and relative sensitivities of fishes to dibenzo-p-dioxins, dibenzofurans, and polychlorinated biphenyls in vitro. Enviro. Toxicol. Chem. 35 (1), 173-181.
Emmons, R.B.; Duncan, D.; Estes, P.A.; Kiefel, P.; Mosher, J.T.; Sonnenfeld, M.; Ward, M.P.; Duncan, I.; Crews, S.T. 1999. The spineless-aristapedia and tango bHLH-PAS proteins interact to control antennal and tarsal development in Drosophila. Development. 126, 3937-3945.
Evans, B.R.; Karchner, S.I.; Franks, D.G.; Hahn, M.E. 2005. Duplicate aryl hydrocarbon receptor repressor genes (ahrr1 and ahrr2) in the zebrafish Danio rerio: structure, function, evolution, and AHR-dependent regulation in vivo. Arch. Biochem. Biophys. 441, 151-167.
Hahn, M.E. 2002. Aryl hydrocarbon receptors: diversity and evolution. Chemico-Biol. Interact. 141, 131-160.
Hahn, M.E.; Karchner, S.I.; Evans, B.R.; Franks, D.G.; Merson, R.R.; Lapseritis, J.M. 2006. Unexpected diversity of aryl hydrocarbon receptors in non-mammalian vertebrates: Insights from comparative genomics. J. Exp. Zool. A. Comp. Exp. Biol. 305, 693-706.
Hahn, M.E.; Poland, A.; Glover, E.; Stegeman, J.J. 1994. Photoaffinity labeling of the Ah receptor: phylogenetic survey of diverse vertebrate and invertebrate species. Arch. Biochem. Biophys. 310, 218-228.
Hansson, M.C.; Hahn, M.E. 2008. Functional properties of the four Atlantic salmon (Salmo salar) aryl hydrocarbon receptor type 2 (AHR2) isoforms. Aquat. Toxicol. 86, 121-130.
Hansson, M.C.; Wittzell, H.; Persson, K.; von Schantz, T. 2004. Unprecedented genomic diversity of AhR1 and AhR2 genes in Atlantic salmon (Salmo salar L.). Aquat. Toxicol. 68 (3), 219-232.
Karchner, S.I.; Franks, D.G.; Hahn, M.E. (2005). AHR1B, a new functional aryl hydrocarbon receptor in zebrafish: tandem arrangement of ahr1b and ahr2 genes. Biochem. J. 392 (1), 153-161.
Karchner, S.I.; Powell, W.H.; Hahn, M.E. 1999. Identification and functional characterization of two highly divergent aryl hydrocarbon receptors (AHR1 and AHR2) in the Teleost Fundulus heteroclitus. Evidence for a novel subfamily of ligand-binding basic helix loop helix-Per-ARNT-Sim (bHLH-PAS) factors. J. Biol. Chem. 274, 33814-33824.
Lahvis, G.P.; Bradfield, C.A. 1998. Ahr null alleles: distinctive or different? Biochem. Pharmacol. 56, 781-787.
Lavine, J.A.; Rowatt, A.J.; Klimova, T.; Whitington, A.J.; Dengler, E.; Beck, C.; Powell, W.H. 2005. Aryl hydrocarbon receptors in the frog Xenopus laevis: two AhR1 paralogs exhibit low affinity for 2,3,7,8-tetrachlorodibenzo-p-dioxin (TCDD). Toxicol. Sci. 88 (1), 60-72.
Oka, K.; Kohno, S.; Ohta, Y.; Guillette, L.J.; Iguchi, T.; Katsu, Y. (2016). Molecular cloning and characterization of the aryl hydrocarbon receptors and aryl hydrocarbon receptor nuclear translocators in the American alligator. Gen. Comp. Endo. 238, 13-22.
Pongratz, I.; Mason, G.G.; Poellinger, L. Dual roles of the 90-kDa heat shock protein hsp90 in modulating functional activities of the dioxin receptor. Evidence that the dioxin receptor functionally belongs to a subclass of nuclear receptors which require hsp90 both for ligand binding activity and repression of intrinsic DNA binding activity. J. Biol. Chem. 1992, 267 (19), 13728-13734
Prasch, A.L.; Teraoka, H.; Carney, S.A.; Dong, W.; Hiraga, T.; Stegeman, J.J.; Heideman, W.; Peterson, R.E. 2003. Toxicol. Sci. Aryl hydrocarbon receptor 2 mediated 2,3,7,8-tetrachlorodibenzo-p-dioxin developmental toxicity in zebrafish. 76 (1), 138-150.
Shoots, J.; Fraccalvieri, D.; Franks, D.G.; Denison, M.S.; Hahn, M.E.; Bonati, L.; Powell, W.H. 2015. An aryl hydrocarbon receptor from the salamander Ambystoma mexicanum exhibits low sensitivity to 2,3,7,8-tetrachlorodibenzo-p-dioxin. Enviro. Sci. Technol. 49, 6993-7001.
Tanguay, R.L.; Abnet, C.C.; Heideman, W. Peterson, R.E. (1999). Cloning and characterization of the zebrafish (Danio rerio) aryl hydrocarbon receptor1. Biochimica et Biophysica Act 1444, 35-48.
Van den Berg, M.; Birnbaum, L.; Bosveld, A.T.C.; Brunstrom, B.; Cook, P.; Feeley, M.; Giesy, J.P.; Hanberg, A.; Hasegawa, R.; Kennedy, S.W.; Kubiak, T.; Larsen, J.C.; van Leeuwen, R.X.R.; Liem, A.K.D.; Nolt, C.; Peterson, R.E.; Poellinger, L.; Safe, S.; Schrenk, D.; Tillitt, D.; Tysklind, M.; Younes, M.; Waern, F.; Zacharewski, T. Toxic equivalency factors (TEFs) for PCBs, PCDDs, PECDFs for human and wildlife. Enviro. Hlth. Persp. 1998, 106, 775-792.
Van Tiem, L.A.; Di Giulio, R.T. 2011. AHR2 knockdown prevents PAH-mediated cardiac toxicity and XRE- and ARE-associated gene induction in zebrafish (Danio rerio). Toxicol. Appl. Pharmacol. 254 (3), 280-287.
Whitlock, J.P.; Okino, S.T.; Dong, L.Q.; Ko, H.S.P.; Clarke Katzenberg, R.; Qiang, M.; Li, W. 1996. Induction of cytochrome P4501A1: a model for analyzing mammalian gene transcription. Faseb. J. 10, 809-818.
Wirgin, I.; Roy, N.K.; Loftus, M.; Chambers, R.C.; Franks, D.G.; Hahn, M.E. 2011. Mechanistic basis of resistance to PCBs in Atlantic tomcod from the Hudson River. Science. 331, 1322-1324.
Yamauchi, M.; Kim, E.Y.; Iwata, H.; Shima, Y.; Tanabe, S. Toxic effects of 2,3,7,8-tetrachlorodibenzo-p-dioxin (TCDD) in developing red seabream (Pagrus major) embryos: an association of morphological deformities with AHR1, AHR2 and CYP1A expressions. Aquat. Toxicol. 2006, 16, 166-179.
Yasui, T.; Kim, E.Y.; Iawata, H.; Franks, D.G.; Karchner, S.I.; Hahn, M.E.; Tanabe, S. 2007. Functional characterization and evolutionary history of two aryl hydrocarbon receptor isoforms (AhR1 and AhR2) from avian species. Toxicol. Sci. 99 (1), 101-117.
Hirano, M.; Hwang, JH; Park, HJ; Bak, SM; Iwata, H. and Kim, EY (2015) In Silico Analysis of the Interaction of Avian Aryl Hydrocarbon Receptors and Dioxins to Decipher Isoform-, Ligand-, and Species-Specific Activations. Environmental Science & Technology 49 (6): 3795-3804.DOI: 10.1021/es505733f
Bonati, L.; Corrada, D.; Tagliabue, S.G.; Motta, S. (2017) Molecular modeling of the AhR structure and interactions can shed light on ligand-dependent activation and transformation mechanisms. Current Opinion in Toxicology 2: 42-49. https://doi.org/10.1016/j.cotox.2017.01.011.
Sovadinová, I. , Bláha, L. , Janošek, J. , Hilscherová, K. , Giesy, J. P., Jones, P. D. and Holoubek, I. (2006), Cytotoxicity and aryl hydrocarbon receptor‐mediated activity of N‐heterocyclic polycyclic aromatic hydrocarbons: Structure‐activity relationships. Environmental Toxicology and Chemistry, 25: 1291-1297. doi:10.1897/05-388R.1
Wakx A, Nedder M, Tomkiewicz-Raulet C, Dalmasso J, Chissey A, et al. 2018. Expression,
Localization, and Activity of the Aryl Hydrocarbon Receptor in the Human Placenta. Int J Mol Sci. 19(12)
Ema M, Ohe N, Suzuki M, Mimura J, Sogawa K, et al. 1994. Dioxin binding activities of polymorphic forms of mouse and human arylhydrocarbon receptors.
Kall MA, Vang O, Clausen J. 1996. Effects of dietary broccoli on human in vivo drug metabolizing enzymes:
evaluation of caffeine, oestrone and chlorzoxazone metabolism. Carcinogenesis. 17(4):793–99
Miller CA. 1997. Expression of the human aryl hydrocarbon receptor complex in yeast. Activation of transcription by indole compounds. J. Biol. Chem. 272(52):32824–29
Opitz CA, Litzenburger UM, Sahm F, Ott M, Tritschler I, et al. 2011. An endogenous tumour promoting ligand of the human aryl hydrocarbon receptor. Nature. 478(7368):197–203
Adachi J, Mori Y, Matsui S, Takigami H, Fujino J, et al. 2001. Indirubin and indigo are potent aryl hydrocarbon receptor ligands present in human urine. J. Biol. Chem. 276(34):31475–78
Marinelli L, Martin-Gallausiaux C, Bourhis J-M, B.guet-Crespel F, Blotti.re HM, Lapaque N. 2019. Identification of the novel role of butyrate as AhR ligand in human intestinal epithelial cells. Sci
Rep. 9(1):643
Stobbe-Maicherski N, Wolff S, Wolff C, Abel J, Sydlik U, et al. 2013. The interleukin-6-type cytokine oncostatin M induces aryl hydrocarbon receptor expression in a STAT3-dependent manner in human HepG2 hepatoma cells. FEBS J. 280(24):6681–90
Kado S, Chang WLW, Chi AN, Wolny M, Shepherd DM, Vogel CFA. 2017. Aryl hydrocarbon receptor signaling modifies Toll-like receptor-regulated responses in human dendritic cells. Arch Toxicol. 91(5):2209–21
Bock KW. 2019. Human AHR functions in vascular tissue: Pro- and anti-inflammatory responses of AHR agonists in atherosclerosis. Biochem Pharmacol. 159:116–20
Schroeder JC, Dinatale BC, Murray IA, Flaveny CA, Liu Q, et al. 2010. The uremic toxin 3- indoxyl sulfate is a potent endogenous agonist for the human aryl hydrocarbon receptor. Biochemistry. 49(2):393–400
Watanabe I, Tatebe J, Namba S, Koizumi M, Yamazaki J, Morita T. 2013. Activation of aryl hydrocarbon receptor mediates indoxyl sulfate-induced monocyte chemoattractant protein-1 expression in human umbilical vein endothelial cells. Circ J. 77(1):224–30
Shackleford G, Sampathkumar NK, Hichor M, Weill L, Meffre D, et al. 2018. Involvement of Aryl hydrocarbon receptor in myelination and in human nerve sheath tumorigenesis. Proc Natl Acad Sci U S 115(6):E1319–28
Zudaire E, Cuesta N, Murty V, Woodson K, Adams L, et al. 2008. The aryl hydrocarbon receptor repressor is a putative tumor suppressor gene in multiple human cancers. J Clin Invest. 118(2):640–50
Goode GD, Ballard BR, Manning HC, Freeman ML, Kang Y, Eltom SE. 2013. Knockdown of aberrantly upregulated aryl hydrocarbon receptor reduces tumor growth and metastasis of MDA-MB- 231 human breast cancer cell line. Int J Cancer. 133(12):2769–80
Chang JT, Chang H, Chen P-H, Lin S-L, Lin P. 2007. Requirement of aryl hydrocarbon receptor overexpression for CYP1B1 up-regulation and cell growth in human lung adenocarcinomas. Clin Cancer
Res. 13(1):38–45
Kanno Y, Takane Y, Izawa T, Nakahama T, Inouye Y. 2006. The inhibitory effect of aryl hydrocarbon receptor repressor (AhRR) on the growth of human breast cancer MCF-7 cells. Biol Pharm Bull. 29(6):1254–57
Goode G, Pratap S, Eltom SE. 2014. Depletion of the aryl hydrocarbon receptor in MDA-MB- 231 human breast cancer cells altered the expression of genes in key regulatory pathways of cancer. PLoS One. 9(6):e100103
Opitz CA, Litzenburger UM, Sahm F, Ott M, Tritschler I, et al. 2011. An endogenous tumour promoting ligand of the human aryl hydrocarbon receptor. Nature. 478(7368):197–203
Novikov O, Wang Z, Stanford EA, Parks AJ, Ramirez-Cardenas A, et al. 2016. An Aryl Hydrocarbon Receptor-Mediated Amplification Loop That Enforces Cell Migration in ER-/PR-/Her2- Human Breast Cancer Cells. Mol Pharmacol. 90(5):674–88
Litzenburger UM, Opitz CA, Sahm F, Rauschenbach KJ, Trump S, et al. 2014. Constitutive IDO expression in human cancer is sustained by an autocrine signaling loop involving IL-6, STAT3 and the AHR. Oncotarget. 5(4):1038–51
Hall JM, Barhoover MA, Kazmin D, McDonnell DP, Greenlee WF, Thomas RS. 2010. Activation of the aryl-hydrocarbon receptor inhibits invasive and metastatic features of human breast cancer cells and promotes breast cancer cell differentiation. Mol Endocrinol. 24(2):359–69
Gramatzki D, Pantazis G, Schittenhelm J, Tabatabai G, K.hle C, et al. 2009. Aryl hydrocarbon receptor inhibition downregulates the TGF-beta/Smad pathway in human glioblastoma cells. Oncogene. 28(28):2593–2605
Subramaniam V, Ace O, Prud’homme GJ, Jothy S. 2011. Tranilast treatment decreases cell growth, migration and inhibits colony formation of human breast cancer cells. Exp Mol Pathol. 90(1):116–22
Rothhammer V, Borucki DM, Kenison JE, Hewson P, Wang Z, et al. 2018. Detection of aryl hydrocarbon receptor agonists in human samples. Sci Rep. 8(1):4970
Lin P, Chang H, Tsai W-T, Wu M-H, Liao Y-S, et al. 2003. Overexpression of aryl hydrocarbon receptor in human lung carcinomas. Toxicol Pathol. 31(1):22–30
Barhoover MA, Hall JM, Greenlee WF, Thomas RS. 2010. Aryl hydrocarbon receptor regulates cell cycle progression in human breast cancer cells via a functional interaction with cyclin-dependent kinase 4. Mol Pharmacol. 77(2):195–201
Wang K, Li Y, Jiang Y-Z, Dai C-F, Patankar MS, et al. 2013. An endogenous aryl hydrocarbon receptor ligand inhibits proliferation and migration of human ovarian cancer cells. Cancer Lett. 340(1):63–71
Borovok N, Weiss C, Sharkia R, Reichenstein M, Wissinger B, et al. 2020. Gene and Protein Expression in Subjects With a Nystagmus-Associated AHR Mutation. Front Genet. 11:582796
Harper PA, Riddick DS, Okey AB. Regulating the regulator: factors that control levels and activity of the aryl hydrocarbon receptor. Biochem Pharmacol. 2006;72(3):267-79.
Wright EJ, De Castro KP, Joshi AD, Elferink CJ. Canonical and non-canonical aryl hydrocarbon receptor signaling pathways. Curr Opin Toxicol. 2017;2:87-92.
Hernández-Ochoa I, Karman BN, Flaws JA. The role of the aryl hydrocarbon receptor in the female reproductive system. Biochem Pharmacol. 2009;77(4):547-59.